Fatty acid metabolism (tetradecanoic acid in Acinetobacter baumannii ATCC 19606 = CIP 70.34 = JCM 6841
Subsystem of Curated model of A. baumannii ATCC 19606 (BioModels MODEL2406250008), a genome-scale metabolic model of Acinetobacter baumannii ATCC 19606 = CIP 70.34 = JCM 6841. It holds 1 reaction and 24 genes.

- Tetradecanoic acid + 7 CoA + 6 FAD + 6 NAD+ + ATP => 7 Acetyl-CoA + 6 FADH2 + 6 NADH + AMP + Diphosphate in the cytoplasm. oxidation of tetradecanoic acid (EC 6.2.1.3, 1.3.99.-, 1.3.99.3, 1.3.99.13, 4.2.1.17, 1.1.1.35, 2.3.1.16, 2.3.1.9, 1.3.99.7), encoded by PROKKA_00477 and (PROKKA_03590 or PROKKA_02492 or PROKKA_00821) and PROKKA_02218 and (PROKKA_03336 or PROKKA_00914) and (PROKKA_02348 or PROKKA_01590 or PROKKA_03335) and (PROKKA_00996 or PROKKA_00568 or PROKKA_03338 or PROKKA_03672 or PROKKA_03728 or PROKKA_03089 or PROKKA_01638 or PROKKA_02023 or PROKKA_03742 or PROKKA_03721 or PROKKA_03671 or PROKKA_00204 or PROKKA_00821 or PROKKA_00997) and PROKKA_00822.

Genes: PROKKA_00477, PROKKA_03590, PROKKA_02492, PROKKA_00821, PROKKA_02218, PROKKA_03336, PROKKA_00914, PROKKA_02348, PROKKA_01590, PROKKA_03335, PROKKA_00996, PROKKA_00568, PROKKA_03338, PROKKA_03672, PROKKA_03728, PROKKA_03089, PROKKA_01638, PROKKA_02023, PROKKA_03742, PROKKA_03721, PROKKA_03671, PROKKA_00204, PROKKA_00997, PROKKA_00822